Organism: Brevibacterium linens

Sub-pathway: dimethylallyl diphosphate from isopentenyl diphosphate
Step 1 of 1: Isopentenyl-diphosphate Delta-isomerase, gene idi, UniProt Q9KK75, EC 5.3.3.2
  isopentenyl diphosphate = dimethylallyl diphosphate [RHEA:23284]
  Cofactors: Mg(2+), Mn(2+)
  Location: Cytoplasm
  Function: Catalyzes the 1,3-allylic rearrangement of the homoallylic substrate isopentenyl (IPP) to its highly electrophilic allylic isomer, dimethylallyl diphosphate (DMAPP).
  Evidence for the pathway: by sequence model

Pathway: dimethylallyl diphosphate biosynthesis (isoprenoid biosynthesis) in Brevibacterium linens.
